TLE1
Type: protein
Organism: Homo sapiens
Identifier: Q04724
Protein name: Transducin-like enhancer protein 1

Curated causal relations that act on it:
1. PHF12 (PHD finger protein 12) up-regulates the activity of TLE1 by binding.
  Evidence (PMID 11390640; Homo sapiens, HEK-293 cell): We have cloned and characterized a new member of the PHD zinc finger family called Pf1 that interacts with two global transcription corepressors: mSin3A and TLE. Pf1 interacts with TLE. The Groucho/TLE proteins are members of an abundant corepressor family, and we hypothesized that Pf1 might interact with TLE family members. Together, these data suggest that in the absence of interactions with mSin3A, Gal4-Pf1 (102–273 L212P/A216P)-dependent repression can be attributed to interaction with endogenous TLE.
2. CSNK2A1 (Casein kinase II subunit alpha) up-regulates TLE1 by phosphorylation at Ser253 (DNLVVDVsNEDPSSP), Ser239 (KDSSHYDsDGDKSDD).
  Evidence (PMID 22354967; Homo sapiens): These results show that tle1 is necessary for the maintenance of neuronal survival. Experiments using pharmacological inhibitors as well as expression of point mutants indicate that phosphorylation of tle1 by casein kinase-2 (ck2) at ser-239 and ser-253 is necessary for its survival-promoting activity.
  Evidence (PMID 15367661; Homo sapiens): These results suggest that ck2 phosphorylation of serine 239 of gro/tle1 is important for its function during neuronal differentiation.